Curated chemical-gene interactions, Comparative Toxicogenomics Database
Organism: Capra hircus

Effects on cell and tissue processes:
- the compound results in increased negative regulation of cell population proliferation, in Granulosa Cells (PMID 30579997)
- the compound results in increased positive regulation of cell death, in Ovarian Follicle (PMID 30579997)

Compound: Paclitaxel (MeSH D017239)
